# EPAS1
Type: protein
Organism: Homo sapiens
Identifier: Q99814
Protein name: Endothelial PAS domain-containing protein 1

Curated causal relations that act on it:
1. MAPK1 (Mitogen-activated protein kinase 1) stabilizes EPAS1 by phosphorylation at Ser484 (SSCSTPNsPEDYYTS).
  Evidence (PMID 35191554; Homo sapiens, glioma stem cell): The activation of ERK1/2 upon hypoxia promoted HIF-2alpha phosphorylation, enhancing its interaction with USP33.Here, we identified USP33 as essential deubiquitinase that stabilizes HIF-2alpha protein in an ERK1/2-dependent manner to promote hypoxia response in cancer cells.
2. MAPK3 (Mitogen-activated protein kinase 3) stabilizes EPAS1 by phosphorylation at Ser484 (SSCSTPNsPEDYYTS).
  Evidence (PMID 35191554; Homo sapiens, glioma stem cell): The activation of ERK1/2 upon hypoxia promoted HIF-2alpha phosphorylation, enhancing its interaction with USP33.Here, we identified USP33 as essential deubiquitinase that stabilizes HIF-2alpha protein in an ERK1/2-dependent manner to promote hypoxia response in cancer cells.
3. PIM1 (Serine/threonine-protein kinase pim-1) stabilizes EPAS1 by phosphorylation at Ser435 (GKAILPPsQPWATEL).
  Evidence (PMID 34211090; Homo sapiens, HEK-293T cell): PIM1 kinase directly phosphorylates HIF-1α at threonine 455, a previously uncharacterized site within its oxygen-dependent degradation domain. This phosphorylation event disrupts the ability of prolyl hydroxylases to bind and hydroxylate HIF-1α, interrupting its canonical degradation pathway and promoting constitutive transcription of HIF-1 target genes. Moreover, phosphorylation of the analogous site in HIF-2α (S435) stabilizes the protein through the same mechanism, indicating post-translational modification within the oxygen-dependent degradation domain as a mechanism of regulating the HIF-α subunits.
4. HIF3A (Hypoxia-inducible factor 3-alpha) represses the expression of EPAS1 by transcriptional regulation.
  Evidence (PMID 21479871; Homo sapiens, HEP-3B cell): None of the long HIF-3α variants was capable of efficient induction of an HRE reporter in overexpression experiments, but instead inhibited the transcriptional activation of the reporter by HIF-1 and HIF-2.